Reaction: an L-alpha-amino acid (MNXM381) + O2 (MNXM735438) + NADPH (MNXM738702) = NADP(+) (MNXM5) + N-Hydroxy-amino acid (MNXM739019) + H2O (WATER)
Not balanced or not checked.
Compounds:
- an L-alpha-amino acid (MNXM381; chebi:59869), C2H4NO2*, charge 0, SMILES [*][C@H]([NH3+])C(=O)[O-]
- O2 (MNXM735438; chebi:15379), O2, charge 0, SMILES O=O
- NADPH (MNXM738702; chebi:57783), C21H26N7O17P3, charge -4, SMILES NC(=O)C1=CN([C@@H]2O[C@H](COP(=O)([O-])OP(=O)([O-])OC[C@H]3O[C@@H](N4C=NC5=C4N=CN=C5N)[C@H](OP(=O)([O-])[O-])[C@@H]3O)[C@@H](O)[C@H]2O)C=CC1
- NADP(+) (MNXM5; chebi:58349), C21H25N7O17P3, charge -3, SMILES NC(=O)C1=CC=C[N+]([C@@H]2O[C@H](COP(=O)([O-])OP(=O)([O-])OC[C@H]3O[C@@H](N4C=NC5=C4N=CN=C5N)[C@H](OP(=O)([O-])[O-])[C@@H]3O)[C@@H](O)[C@H]2O)=C1
- N-Hydroxy-amino acid (MNXM739019; keggC:C05710), C2H4NO3*, charge 0, SMILES [*][C@H](NO)C(=O)O
- H2O (WATER; mnx:WATER), H2O, charge 0, SMILES [H]O[H]

The same reaction in each source database:
- KEGG: L-Amino acid + Oxygen + NADPH <=> N-Hydroxy-amino acid + NADP+ + H2O
- ModelSEED: NADPH + O2 + L-Amino acid = H2O + NADP + N-Hydroxy-amino acid

Names: L-amino acid,NADPH:oxygen oxidoreductase (N-hydroxylating); L-Amino acid,NADPH:oxygen oxidoreductase (N-hydroxylating); R01260
EC numbers: 1.14.13.-
Source identifiers: KEGG R01260, ModelSEED rxn05950
MetaNetX MNXR106890
